MNXR154229: reaction in the MetaNetX namespace

Reaction: Acetoacetyl-[acp] + NADPH = (3R)-3-Hydroxybutanoyl-[acyl-carrier protein] + NADP(+)
Not balanced or not checked.
Compounds:
- Acetoacetyl-[acp] (MNXM1092499; biggM:acacacp), C4H5O2S*, charge 0, SMILES [*]SC(=O)CC(C)=O
- NADPH (MNXM738702; chebi:57783), C21H26N7O17P3, charge -4, SMILES NC(=O)C1=CN([C@@H]2O[C@H](COP(=O)([O-])OP(=O)([O-])OC[C@H]3O[C@@H](N4C=NC5=C4N=CN=C5N)[C@H](OP(=O)([O-])[O-])[C@@H]3O)[C@@H](O)[C@H]2O)C=CC1
- (3R)-3-Hydroxybutanoyl-[acyl-carrier protein] (MNXM1093085; biggM:h3bacp)
- NADP(+) (MNXM5; chebi:58349), C21H25N7O17P3, charge -3, SMILES NC(=O)C1=CC=C[N+]([C@@H]2O[C@H](COP(=O)([O-])OP(=O)([O-])OC[C@H]3O[C@@H](N4C=NC5=C4N=CN=C5N)[C@H](OP(=O)([O-])[O-])[C@@H]3O)[C@@H](O)[C@H]2O)=C1

The same reaction in each source database:
- BiGG ACNP: Nicotinamide adenine dinucleotide phosphate + (3R)-3-Hydroxybutanoyl-[acyl-carrier protein] = H+ + Nicotinamide adenine dinucleotide phosphate - reduced + Acetoacetyl-[acp]
